OLR1: innate immunity interactions
Curated in InnateDB. Organism: Homo sapiens.

- OLR1 interacts with ELAVL1 (physical association; OLR1 rna). anti bait coimmunoprecipitation, epithelial cell, cervical cancer cell line, PMID 19322201